Reactions and enzymes of one metabolic pathway
1. 3-oxoadipate + NADP+ = 2-maleylacetate + NADPH + H+
   enzyme: maleylacetate reductase (EC 1.3.1.32)
   note: NAD+ (see R02988); natural substrates
   ids: KEGG R02989; MetaCyc MALEYLACETATE-REDUCTASE-RXN; BRENDA BR36814
2. 3-oxoadipate + NAD+ = 2-maleylacetate + NADH + H+
   enzyme: maleylacetate reductase (EC 1.3.1.32)
   note: NADP+ (see R02989); natural substrates
   ids: KEGG R02988; MetaCyc MALEYLACETATE-REDUCTASE-RXN_WOP; BRENDA BR36814_WOP
3. (+)-pinoresinol + 2 oxidized azurin + H2O = (+)-6-hydroxypinoresinol + 2 reduced azurin + 2 H+
   enzyme: (+)-pinoresinol hydroxylase (EC 1.17.9.2)
   note: natural substrates, generic
   ids: MetaCyc RXN-19409; BRENDA BR53102
4. (+)-6-hydroxypinoresinol + H2O + oxidized electron carrier = 4-(4-hydroxy-3-methoxyphenyl)-tetrahydro-3H-furo[3,4-c]furan-1-one + 2-methoxyhydroquinone + reduced two electron carrier
   enzyme: no enzyme assigned
   note: natural substrates, generic
   ids: MetaCyc RXN-19410
5. 4-(4-hydroxy-3-methoxyphenyl)-tetrahydro-3H-furo[3,4-c]furan-1-one + H2O + oxidized electron carrier = 4-hydroxy-4-(4-hydroxy-3-methoxyphenyl)-tetrahydrofuro[3,4-c]furan-1-one + reduced two electron carrier
   enzyme: no enzyme assigned
   note: natural substrates, generic
   ids: MetaCyc RXN-19411
6. 2-methoxyhydroquinone + dioxygen = (2Z,4E)-4-hydroxy-6-methoxy-6-oxohexa-2,4-dienoate + H+
   enzyme: hydroquinone 1,2-dioxygenase (EC 1.13.11.66)
   note: natural substrates
   ids: MetaCyc RXN-21348
7. 4-(4-hydroxy-3-methoxyphenyl)-tetrahydro-3H-furo[3,4-c]furan-1-one + H2O = 5-(4-hydroxy-3-methoxyphenyl)-4-(hydroxymethyl)oxolane-3-carboxylate + H+
   enzyme:  (EC 3.1.1)
   note: natural substrates
   ids: MetaCyc RXN-19413
8. 4-hydroxy-4-(4-hydroxy-3-methoxyphenyl)-tetrahydrofuro[3,4-c]furan-1-one = vanillin + unknown compound
   enzyme: no enzyme assigned
   note: natural substrates
   ids: MetaCyc RXN-19415
9. (2Z,4E)-4-hydroxy-6-methoxy-6-oxohexa-2,4-dienoate = 2-maleylacetate
   enzyme: no enzyme assigned
   note: natural substrates
   ids: MetaCyc RXN-21349
10. 5-(4-hydroxy-3-methoxyphenyl)-4-(hydroxymethyl)oxolane-3-carboxylate = vanillin + unknown compound
   enzyme: no enzyme assigned
   note: natural substrates
   ids: MetaCyc RXN-19414
11. vanillin + NAD+ + H2O = vanillate + NADH + H+
   enzyme: benzaldehyde dehydrogenase (NAD+) (EC 1.2.1.28) [Homo sapiens ALDH1A1, ALDH1B1, ALDH3A1, ALDH3B1; Mus musculus Aldh1a1, Aldh1b1, Aldh3a1, Aldh3b1; Bacillus subtilis subsp. subtilis str. 168 yfmT]; aryl-aldehyde dehydrogenase (EC 1.2.1.29); aldehyde dehydrogenase (NAD+) (EC 1.2.1.3) [Homo sapiens ALDH1A1, ALDH1B1, ALDH3A2, ALDH3B2, ALDH7A1, ALDH9A1, ALDH2; Mus musculus Aldh1a1, Aldh1a7, Aldh1b1, Aldh3a2, Aldh3b2, Aldh3b3, Aldh7a1, Aldh9a1, Aldh2; Saccharomyces cerevisiae S288C ALD2, ALD3, HFD1; Arabidopsis thaliana ALDH22A1, ALDH2B4, ALDH2B7, ALDH2C4, ALDH3F1, ALDH3H1, ALDH3I1, ALDH7B4; Bacillus subtilis subsp. subtilis str. 168 ywdH, aldX, dhaS, aldY]; 4-hydroxybenzaldehyde dehydrogenase (NAD+) (EC 1.2.1.64) [Saccharomyces cerevisiae S288C HFD1]; vanillin dehydrogenase (EC 1.2.1.67) [Bacillus subtilis subsp. subtilis str. 168 yfmT]; benzaldehyde dehydrogenase (NADP+) (EC 1.2.1.7) [Homo sapiens ALDH3A1, ALDH3B1; Mus musculus Aldh3a1, Aldh3b1]
   note: natural substrates
   ids: KEGG R05699; MetaCyc 1.2.1.67-RXN; BRENDA BR22618
Gene names in square brackets are Swiss-Prot proteins with that EC number.

Pathway: pinoresinol degradation (MetaCyc pathway; reactions matched in BKMS-react)